Pathway figure: Induction and lifetimes of signal transduction proteins (and their mRNAs) at various positions in signal transduction networks
Paper: Recurrent design patterns in the feedback regulation of the mammalian signalling network. Stefan Legewie, et al. Mol Syst Biol. 2008;4:190-190. PMC2424294, F2
Text mining of the figure suggests these Homo sapiens genes: TGFA, EPOR, PTEN, CYC1, CRAT, TSC2
Text mining of the figure suggests these Mus musculus genes: Tgfa, Epor, ras, Pten, Cycl, Cyc1, Crat, Tsc2

Caption: Induction and lifetimes of signal transduction proteins (and their mRNAs) at various positions in signal transduction networks. Signal transducers and signal inhibitors were classified into groups of functionally similar proteins (e.g. receptor tyrosine kinases). Post-translational regulatory interactions among these groups are indicated by arrows. Individual proteins are indicated by small boxes, which are divided into three parts. The left part indicates whether the factor is transcriptionally regulated upon external activation of the pathway (red), while the centre and the right parts depict the protein and mRNA half-lives, respectively (see legend). Empty parts indicate missing data. Functional groups containing rapid feedback inhibitors (RFIs) are highlighted with a dark grey background. RFIs possess short protein and mRNA half-lives and they regulate all levels of the signalling network, from receptors to terminal kinases.
